# archaeal cell division control protein 6
KEGG ortholog K10725
Symbol: cdc6A

Functional classification:
- KEGG Orthology (KO) > Brite Hierarchies > Protein families: genetic information processing > DNA replication proteins
- DNA replication proteins > Prokaryotic type > DNA Replication Initiation Factors > Initiation factors (archaeal)

Cross-references:
- COG: COG1474

References:
- De Felice M et al. Biochemical characterization of a CDC6-like protein from the crenarchaeon Sulfolobus solfataricus. J Biol Chem 278:46424-31 (2003) doi:10.1074/jbc.M306075200
